Candidate Homo sapiens genes, from OCR of the figure and alias matching: MAPK9, MAPK8, CDH1, MAPK13, MAPK14, MAPK10, CDH2, SNAI2, MAPK11, MAPK12, SNAI1

Caption: Schematic diagram of the relationships among Gal-1, MAPK JNK/p38 signalling pathway and EMT. Gal-1 can activate the MAPK JNK/p38 signalling pathway, which increases the expression of Slug and Snail, thus promoting cell migration and invasion by increasing the expression of N-cadherin and decreasing the expression of E-cadherin.
Paper: Galectin-1 induces metastasis and epithelial-mesenchymal transition (EMT) in human ovarian cancer cells via activation of the MAPK JNK/p38 signalling pathway. Jie Zhu, et al. Am J Transl Res. 2019;11(6):3862-3878. PMC6614631, F8
Pathway figure: Relationships among Gal-1, MAPK JNK/p38 signalling pathway and EMT
